1-deoxy-D-xylulose 5-phosphate biosynthesis in Photorhabdus laumondii subsp. laumondii (strain DSM 15139 / CIP 105565 / TT01) (Photorhabdus luminescens subsp. laumondii)

Class: Metabolic intermediate biosynthesis

Sub-pathway: 1-deoxy-D-xylulose 5-phosphate from D-glyceraldehyde 3-phosphate and pyruvate
Step 1 of 1: 1-deoxy-D-xylulose-5-phosphate synthase, gene dxs (plu3887), UniProt Q7N0J7, EC 2.2.1.7
  D-glyceraldehyde 3-phosphate + pyruvate + H(+) = 1-deoxy-D-xylulose 5-phosphate + CO2 [RHEA:12605]
  Cofactors: Mg(2+), thiamine diphosphate
  Evidence for the pathway: by sequence model
